A biochemical reaction

Equation:
Geranylgeranyl diphosphate + H2O <=> (E,E)-Geranyllinalool + Diphosphate

Compounds:
- H2O (C00001, H2O)
- Diphosphate (C00013, H4P2O7)
- Geranylgeranyl diphosphate (C00353, C20H36O7P2)
- (E,E)-Geranyllinalool (C20681, C20H34O)

Substrate-product pairs:
- Geranylgeranyl diphosphate / (E,E)-Geranyllinalool (RC01821)

Pathways:
- Diterpenoid biosynthesis (map00904)
- Biosynthesis of secondary metabolites (map01110)

This reaction is geranylgeranyl-diphosphate diphosphate-lyase [(E,E)-geranyllinalool-forming].
KEGG reaction R10533

Enzymes:
- geranyllinalool synthase (EC 4.2.3.144)

Orthologs:
- geranyllinalool synthase (TPS04, GES, K17982): Arabidopsis TPS04

Cross-references:
- RHEA: 38158
